iNRG857_1313: Membrane Lipid Metabolism
Organism: Escherichia coli O83:H1 str. NRG 857C
52 reactions and 15 genes.

1. Acyl-CoA dehydrogenase (butanoyl-CoA) (ACOAD1f), EC 1.3.99.3, 1.3.8.1, 1.3.99.-, 1.3.3.6, 1.3.8.7
   Butanoyl-CoA + FAD <=> Crotonoyl-CoA + FADH2  (cytosol)
   Genes: fadE [NRG857_01220]

2. 3-hydroxyacyl-CoA dehydratase (3-hydroxybutanoyl-CoA) (ECOAH1), EC 4.2.1.150, 4.2.1.17, 4.2.1.55
   (S)-3-Hydroxybutanoyl-CoA <=> Crotonoyl-CoA + H2O  (cytosol)
   Genes: fadB [NRG857_19200] or fadJ [NRG857_11850]

3. Acyl-CoA dehydrogenase (hexanoyl-CoA) (ACOAD2f), EC 1.3.99.3
   FAD + Hexanoyl-CoA (n-C6:0CoA) <=> FADH2 + Trans-Hex-2-enoyl-CoA  (cytosol)
   Genes: fadE [NRG857_01220]

4. 3-hydroxyacyl-CoA dehydratase (3-hydroxyhexanoyl-CoA) (ECOAH2), EC 4.2.1.17, 4.2.1.74
   (S)-3-Hydroxyhexanoyl-CoA <=> H2O + Trans-Hex-2-enoyl-CoA  (cytosol)
   Genes: fadB [NRG857_19200] or fadJ [NRG857_11850]

5. Acyl-CoA dehydrogenase (octanoyl-CoA) (ACOAD3f), EC 1.3.99.3, 1.3.99.-, 1.3.3.6, 1.3.8.8, 1.3.8.7
   FAD + Octanoyl-CoA (n-C8:0CoA) <=> FADH2 + Trans-Oct-2-enoyl-CoA  (cytosol)
   Genes: fadE [NRG857_01220]

6. 3-hydroxyacyl-CoA dehydratase (3-hydroxyoctanoyl-CoA) (ECOAH3), EC 4.2.1.17, 4.2.1.74
   (S)-3-Hydroxyoctanoyl-CoA <=> H2O + Trans-Oct-2-enoyl-CoA  (cytosol)
   Genes: fadB [NRG857_19200] or fadJ [NRG857_11850]

7. Acyl-CoA dehydrogenase (decanoyl-CoA) (ACOAD4f), EC 1.3.99.3
   Decanoyl-CoA (n-C10:0CoA) + FAD <=> Trans-Dec-2-enoyl-CoA + FADH2  (cytosol)
   Genes: fadE [NRG857_01220]

8. 3-hydroxyacyl-CoA dehydratase (3-hydroxydecanoyl-CoA) (ECOAH4), EC 4.2.1.17, 4.2.1.74
   (S)-3-Hydroxydecanoyl-CoA <=> Trans-Dec-2-enoyl-CoA + H2O  (cytosol)
   Genes: fadB [NRG857_19200] or fadJ [NRG857_11850]

9. Acyl-CoA dehydrogenase (dodecanoyl-CoA) (ACOAD5f), EC 1.3.99.3, 1.3.99.-, 1.3.3.6, 1.3.8.8, 1.3.8.7
   Dodecanoyl-CoA (n-C12:0CoA) + FAD <=> Trans-Dodec-2-enoyl-CoA + FADH2  (cytosol)
   Genes: fadE [NRG857_01220]

10. 3-hydroxyacyl-CoA dehydratase (3-hydroxydodecanoyl-CoA) (ECOAH5), EC 4.2.1.17, 4.2.1.74
   (S)-3-Hydroxydodecanoyl-CoA <=> Trans-Dodec-2-enoyl-CoA + H2O  (cytosol)
   Genes: fadB [NRG857_19200] or fadJ [NRG857_11850]

11. Acyl-CoA dehydrogenase (tetradecanoyl-CoA) (ACOAD6f), EC 1.3.99.3, 1.3.8.9, 1.3.99.-, 1.3.3.6, 1.3.8.8, 1.3.8.7
   FAD + Tetradecanoyl-CoA (n-C14:0CoA) <=> FADH2 + Trans-Tetradec-2-enoyl-CoA  (cytosol)
   Genes: fadE [NRG857_01220]

12. 3-cis-2-trans-enoyl-CoA isomerase (CTECOAI6_copy1), EC 5.3.3.8
   Tetradecenoyl-CoA (n-C14:1CoA) <=> Trans-Tetradec-2-enoyl-CoA  (cytosol)
   Genes: fadB [NRG857_19200]

13. 3-hydroxyacyl-CoA dehydratase (3-hydroxytetradecanoyl-CoA) (ECOAH6), EC 4.2.1.17, 4.2.1.74
   (S)-3-Hydroxytetradecanoyl-CoA <=> H2O + Trans-Tetradec-2-enoyl-CoA  (cytosol)
   Genes: fadB [NRG857_19200] or fadJ [NRG857_11850]

14. Acyl-CoA dehydrogenase (octadecanoyl-CoA) (ACOAD8f)
   FAD + Stearoyl-CoA (n-C18:0CoA) <=> FADH2 + Trans-Octadec-2-enoyl-CoA  (cytosol)
   Genes: fadE [NRG857_01220]

15. 3-cis-2-trans-enoyl-CoA isomerase (CTECOAI8_copy1), EC 5.3.3.8
   Octadecenoyl-CoA (n-C18:1CoA) <=> Trans-Octadec-2-enoyl-CoA  (cytosol)
   Genes: fadB [NRG857_19200]

16. 3-hydroxyacyl-CoA dehydratase (3-hydroxyoctadecanoyl-CoA) (ECOAH8), EC 4.2.1.134, 4.2.1.17
   (S)-3-Hydroxyoctadecanoyl-CoA <=> H2O + Trans-Octadec-2-enoyl-CoA  (cytosol)
   Genes: fadB [NRG857_19200] or fadJ [NRG857_11850]

17. 3-cis-2-trans-enoyl-CoA isomerase (CTECOAI7_copy1), EC 5.3.3.8
   Hexadecenoyl-CoA (n-C16:1CoA) <=> Trans-Hexadec-2-enoyl-CoA  (cytosol)
   Genes: fadB [NRG857_19200]

18. Acyl-CoA dehydrogenase (hexadecanoyl-CoA) (ACOAD7f), EC 1.3.99.3, 1.3.8.9, 1.3.99.-, 1.3.3.6, 1.3.8.8, 1.3.8.7
   FAD + Palmitoyl-CoA (n-C16:0CoA) <=> FADH2 + Trans-Hexadec-2-enoyl-CoA  (cytosol)
   Genes: fadE [NRG857_01220]

19. 3-hydroxyacyl-CoA dehydratase (3-hydroxyhexadecanoyl-CoA) (ECOAH7), EC 4.2.1.17, 4.2.1.74
   (S)-3-Hydroxyhexadecanoyl-CoA <=> H2O + Trans-Hexadec-2-enoyl-CoA  (cytosol)
   Genes: fadB [NRG857_19200] or fadJ [NRG857_11850]

20. 3-cis-2-trans-enoyl-CoA isomerase (CTECOAI8_copy2), EC 5.3.3.8
   Octadecenoyl-CoA (n-C18:1CoA) => Trans-Octadec-2-enoyl-CoA  (cytosol)
   Genes: fadB [NRG857_19200]

21. 3-cis-2-trans-enoyl-CoA isomerase (CTECOAI7_copy2), EC 5.3.3.8
   Hexadecenoyl-CoA (n-C16:1CoA) => Trans-Hexadec-2-enoyl-CoA  (cytosol)
   Genes: fadB [NRG857_19200]

22. 3-cis-2-trans-enoyl-CoA isomerase (CTECOAI6_copy2), EC 5.3.3.8
   Tetradecenoyl-CoA (n-C14:1CoA) => Trans-Tetradec-2-enoyl-CoA  (cytosol)
   Genes: fadB [NRG857_19200]

23. Acetyl-CoA C-acetyltransferase (ACACT1r), EC 2.3.1.9
   2 Acetyl-CoA <=> Acetoacetyl-CoA + CoA  (cytosol)
   Genes: NRG857_11285 or fadI [NRG857_11855] or fadA [NRG857_19195]

24. 3-hydroxyacyl-CoA dehydrogenase (acetoacetyl-CoA) (HACD1), EC 1.1.1.35
   Acetoacetyl-CoA + H+ + NADH <=> (S)-3-Hydroxybutanoyl-CoA + NAD+  (cytosol)
   Genes: fadB [NRG857_19200] or fadJ [NRG857_11850]

25. 3-hydroxyacyl-CoA dehydrogenase (acetoacetyl-CoA) (HACD1i), EC 1.1.1.35
   (S)-3-Hydroxybutanoyl-CoA + NAD+ => Acetoacetyl-CoA + H+ + NADH  (cytosol)
   Genes: fadB [NRG857_19200] or fadJ [NRG857_11850]

26. Acetyl-CoA C-acyltransferase (butanoyl-CoA) (r) (ACACT2r), EC 2.3.1.9, 2.3.1.16
   Acetyl-CoA + Butanoyl-CoA <=> 3-Oxohexanoyl-CoA + CoA  (cytosol)
   Genes: fadI [NRG857_11855] or fadA [NRG857_19195]

27. 3-hydroxyacyl-CoA dehydrogenase (3-oxohexanoyl-CoA) (HACD2), EC 1.1.1.35, 1.1.1.211
   3-Oxohexanoyl-CoA + H+ + NADH <=> (S)-3-Hydroxyhexanoyl-CoA + NAD+  (cytosol)
   Genes: fadB [NRG857_19200] or fadJ [NRG857_11850]

28. 3-hydroxyacyl-CoA dehydrogenase (3-oxohexanoyl-CoA) (HACD2i), EC 1.1.1.35, 1.1.1.211
   (S)-3-Hydroxyhexanoyl-CoA + NAD+ => 3-Oxohexanoyl-CoA + H+ + NADH  (cytosol)
   Genes: fadB [NRG857_19200] or fadJ [NRG857_11850]

29. Acetyl-CoA C-acyltransferase (hexanoyl-CoA) (r) (ACACT3r), EC 2.3.1.9
   Acetyl-CoA + Hexanoyl-CoA (n-C6:0CoA) <=> 3-Oxooctanoyl-CoA + CoA  (cytosol)
   Genes: fadI [NRG857_11855] or fadA [NRG857_19195]

30. 3-hydroxyacyl-CoA dehydrogenase (3-oxooctanoyl-CoA) (HACD3), EC 1.1.1.35, 1.1.1.211
   3-Oxooctanoyl-CoA + H+ + NADH <=> (S)-3-Hydroxyoctanoyl-CoA + NAD+  (cytosol)
   Genes: fadB [NRG857_19200] or fadJ [NRG857_11850]

31. 3-hydroxyacyl-CoA dehydrogenase (3-oxooctanoyl-CoA) (HACD3i), EC 1.1.1.35, 1.1.1.211
   (S)-3-Hydroxyoctanoyl-CoA + NAD+ => 3-Oxooctanoyl-CoA + H+ + NADH  (cytosol)
   Genes: fadJ [NRG857_11850] or fadB [NRG857_19200]

32. Acetyl-CoA C-acyltransferase (octanoyl-CoA) (r) (ACACT4r), EC 2.3.1.9, 2.3.1.16
   Acetyl-CoA + Octanoyl-CoA (n-C8:0CoA) <=> 3-Oxodecanoyl-CoA + CoA  (cytosol)
   Genes: fadI [NRG857_11855] or fadA [NRG857_19195]

33. 3-hydroxyacyl-CoA dehydrogenase (3-oxodecanoyl-CoA) (HACD4), EC 1.1.1.35, 1.1.1.211
   3-Oxodecanoyl-CoA + H+ + NADH <=> (S)-3-Hydroxydecanoyl-CoA + NAD+  (cytosol)
   Genes: fadB [NRG857_19200] or fadJ [NRG857_11850]

34. 3-hydroxyacyl-CoA dehydrogenase (3-oxodecanoyl-CoA) (HACD4i), EC 1.1.1.35, 1.1.1.211
   (S)-3-Hydroxydecanoyl-CoA + NAD+ => 3-Oxodecanoyl-CoA + H+ + NADH  (cytosol)
   Genes: fadB [NRG857_19200] or fadJ [NRG857_11850]

35. Acetyl-CoA C-acyltransferase (decanoyl-CoA) (r) (ACACT5r), EC 2.3.1.9
   Acetyl-CoA + Decanoyl-CoA (n-C10:0CoA) <=> 3-Oxododecanoyl-CoA + CoA  (cytosol)
   Genes: fadI [NRG857_11855] or fadA [NRG857_19195]

36. 3-hydroxyacyl-CoA dehydrogenase (3-oxododecanoyl-CoA) (HACD5), EC 1.1.1.35, 1.1.1.211
   3-Oxododecanoyl-CoA + H+ + NADH <=> (S)-3-Hydroxydodecanoyl-CoA + NAD+  (cytosol)
   Genes: fadB [NRG857_19200] or fadJ [NRG857_11850]

37. 3-hydroxyacyl-CoA dehydrogenase (3-oxododecanoyl-CoA) (HACD5i), EC 1.1.1.35, 1.1.1.211
   (S)-3-Hydroxydodecanoyl-CoA + NAD+ => 3-Oxododecanoyl-CoA + H+ + NADH  (cytosol)
   Genes: fadB [NRG857_19200] or fadJ [NRG857_11850]

38. Acetyl-CoA C-acyltransferase (dodecanoyl-CoA) (r) (ACACT6r), EC 2.3.1.9, 2.3.1.16
   Acetyl-CoA + Dodecanoyl-CoA (n-C12:0CoA) <=> 3-Oxotetradecanoyl-CoA + CoA  (cytosol)
   Genes: fadI [NRG857_11855] or fadA [NRG857_19195]

39. 3-hydroxyacyl-CoA dehydrogenase (3-oxotetradecanoyl-CoA) (HACD6), EC 1.1.1.35, 1.1.1.211
   3-Oxotetradecanoyl-CoA + H+ + NADH <=> (S)-3-Hydroxytetradecanoyl-CoA + NAD+  (cytosol)
   Genes: fadB [NRG857_19200] or fadJ [NRG857_11850]

40. 3-hydroxyacyl-CoA dehydrogenase (3-oxotetradecanoyl-CoA) (HACD6i), EC 1.1.1.35, 1.1.1.211
   (S)-3-Hydroxytetradecanoyl-CoA + NAD+ => 3-Oxotetradecanoyl-CoA + H+ + NADH  (cytosol)
   Genes: fadB [NRG857_19200] or fadJ [NRG857_11850]

41. Acetyl-CoA C-acyltransferase (tetradecanoyl-CoA) (r) (ACACT7r), EC 2.3.1.9, 2.3.1.16, 2.3.1.155
   Acetyl-CoA + Tetradecanoyl-CoA (n-C14:0CoA) <=> 3-Oxohexadecanoyl-CoA + CoA  (cytosol)
   Genes: fadI [NRG857_11855] or fadA [NRG857_19195]

42. 3-hydroxyacyl-CoA dehydrogenase (3-oxohexadecanoyl-CoA) (HACD7), EC 1.1.1.35, 1.1.1.211
   3-Oxohexadecanoyl-CoA + H+ + NADH <=> (S)-3-Hydroxyhexadecanoyl-CoA + NAD+  (cytosol)
   Genes: fadB [NRG857_19200] or fadJ [NRG857_11850]

43. 3-hydroxyacyl-CoA dehydrogenase (3-oxohexadecanoyl-CoA) (HACD7i), EC 1.1.1.35, 1.1.1.211
   (S)-3-Hydroxyhexadecanoyl-CoA + NAD+ => 3-Oxohexadecanoyl-CoA + H+ + NADH  (cytosol)
   Genes: fadB [NRG857_19200] or fadJ [NRG857_11850]

44. Acetyl-CoA acyltransferase (hexadecanoyl-CoA), (r) (ACACT8r)
   3-Oxooctadecanoyl-CoA + CoA <=> Acetyl-CoA + Palmitoyl-CoA (n-C16:0CoA)  (cytosol)
   Genes: fadI [NRG857_11855] or fadA [NRG857_19195]

45. Acetyl-CoA carboxylase (ACCOAC), EC 6.4.1.2
   Acetyl-CoA + ATP + Bicarbonate => ADP + H+ + Malonyl CoA + Phosphate  (cytosol)
   Genes: NRG857_00945 and NRG857_11730 and NRG857_16110 and NRG857_16115

46. Malonyl-CoA-ACP transacylase (MCOATA), EC 2.3.1.85, 2.3.1.86, 2.3.1.0, 2.3.1.39, 2.3.1.-
   Acyl carrier protein + Malonyl CoA <=> CoA + Malonyl-[acyl-carrier protein]  (cytosol)
   Genes: NRG857_05275 and NRG857_05265

47. Beta-ketoacyl-ACP synthase (KAS14), EC 2.3.1.180, 2.3.1.85, 2.3.1.86, 2.3.1.179, 2.3.1.-, 2.3.1.41
   Acetyl-ACP + H+ + Malonyl-[acyl-carrier protein] => Acyl carrier protein + Acetoacetyl-ACP + CO2  (cytosol)
   Genes: NRG857_11765 or NRG857_05280

48. Acetyl-CoA ACP transacylase (ACOATA), EC 2.3.1.180, 2.3.1.85, 2.3.1.86, 2.3.1.179, 2.3.1.-, 2.3.1.38, 2.3.1.41
   Acyl carrier protein + Acetyl-CoA <=> Acetyl-ACP + CoA  (cytosol)
   Genes: NRG857_05275 and NRG857_05260

49. Beta-ketoacyl-ACP synthase (2) (KAS15), EC 2.3.1.180
   Acetyl-CoA + H+ + Malonyl-[acyl-carrier protein] => Acetoacetyl-ACP + CO2 + CoA  (cytosol)
   Genes: NRG857_05260

50. Malonyl-ACP decarboxylase (MACPD), EC 4.1.1.87
   H+ + Malonyl-[acyl-carrier protein] => Acetyl-ACP + CO2  (cytosol)
   Genes: NRG857_11765

51. 3-hydroxyacyl-CoA dehydrogenase (3-oxooctadecanoyl-CoA), peroxisomal (HACD8), EC 1.1.1.35
   3-Oxooctadecanoyl-CoA + H+ + NADH <=> (S)-3-Hydroxyoctadecanoyl-CoA + NAD+  (cytosol)
   Genes: fadB [NRG857_19200] or fadJ [NRG857_11850]

52. 3-hydroxyacyl-CoA dehydrogenase (3-oxooctadecanoyl-CoA) (HACD8i), EC 1.1.1.35
   (S)-3-Hydroxyoctadecanoyl-CoA + NAD+ => 3-Oxooctadecanoyl-CoA + H+ + NADH  (cytosol)
   Genes: fadB [NRG857_19200] or fadJ [NRG857_11850]

Genes: NRG857_11285, fadI, fadA, NRG857_00945, NRG857_11730, NRG857_16110, NRG857_16115, fadE, NRG857_05275, NRG857_05260, fadB, fadJ, NRG857_11765, NRG857_05280, NRG857_05265